1-(3,4-dihydroxyphenyl)-2-thiocyanate-ethanone
Mus musculus, Comparative Toxicogenomics Database, MeSH C527742

1-(3,4-dihydroxyphenyl)-2-thiocyanate-ethanone results in increased expression of mRNA:
- Atf3 (PMID 34259586)

1-(3,4-dihydroxyphenyl)-2-thiocyanate-ethanone results in decreased expression of mRNA:
- Atf4 (PMID 34259586)

Interactions in context:
- 1-(3,4-dihydroxyphenyl)-2-thiocyanate-ethanone promotes the reaction [Amiodarone results in increased expression of ATF3 mRNA] (PMID 34259586)
- 1-(3,4-dihydroxyphenyl)-2-thiocyanate-ethanone inhibits the reaction [Amiodarone results in increased expression of ATF4 mRNA] (PMID 28962527, 34259586)
- 1-(3,4-dihydroxyphenyl)-2-thiocyanate-ethanone inhibits the reaction [Amiodarone results in increased expression of CIDEA mRNA] (PMID 28962527)
- 1-(3,4-dihydroxyphenyl)-2-thiocyanate-ethanone inhibits the reaction [Amiodarone results in increased expression of CIDEC mRNA] (PMID 28962527)
- 1-(3,4-dihydroxyphenyl)-2-thiocyanate-ethanone inhibits the reaction [Amiodarone results in increased expression of DDIT3 mRNA] (PMID 28962527)
- 1-(3,4-dihydroxyphenyl)-2-thiocyanate-ethanone inhibits the reaction [Amiodarone results in increased expression of DNAJB9 mRNA] (PMID 28962527, 34259586)
- 1-(3,4-dihydroxyphenyl)-2-thiocyanate-ethanone inhibits the reaction [Amiodarone results in increased expression of DNAJC3 mRNA] (PMID 28962527, 34259586)
- 1-(3,4-dihydroxyphenyl)-2-thiocyanate-ethanone inhibits the reaction [Amiodarone results in increased expression of HSPA5 mRNA] (PMID 34259586)
- 1-(3,4-dihydroxyphenyl)-2-thiocyanate-ethanone inhibits the reaction [Amiodarone results in increased splicing of XBP1 mRNA] (PMID 28962527)

Effects on cell and tissue processes:
- 1-(3,4-dihydroxyphenyl)-2-thiocyanate-ethanone inhibits the reaction [Amiodarone results in increased lipid catabolic process], in 3T3-L1 Cells, Adipocytes (PMID 34259586)
